Regulated entity: PCSK9
Type: protein
Organism: Homo sapiens
Identifier: Q8NBP7
Protein name: Proprotein convertase subtilisin/kexin type 9

Curated causal relations that act on it:
FAM20C (Extracellular serine/threonine protein kinase FAM20C) up-regulates the activity of PCSK9 by phosphorylation at Ser47 (ELVLALRsEEDGLAE).
  Evidence (PMID 31553664; Homo sapiens): Herein, we report that Fam20C and Fam20A significantly eliminate the Furin-cleavage of PCSK9 (XREF_FIG, lanes 5, 6), thereby enhancing the pPCSK9 activity Herein, we show that Fam20C phosphorylates PCSK9 at Serines 47, 666, 668 and 688.

HNF4A (Hepatocyte nuclear factor 4-alpha) increases the expression of PCSK9 by transcriptional regulation (indirect).
  Evidence (PMID 21123766; Homo sapiens, enterocyte): Recent studies have demonstrated that PCSK9 mRNA expression was upregulated to a greater extent than that of the LDL receptor in human hepatocytes in primary culture. Our findings also support the role of SREBP-2 as a transcriptional regulator of both the LDL receptor and PCSK9 in human enterocytes.

SREBF1 (Sterol regulatory element-binding protein 1) increases the expression of PCSK9 by transcriptional regulation.
  Evidence (PMID 17921436; Homo sapiens): Expression of nuclear forms of sterol-regulatory element binding protein-1 (SREBP-1) and SREBP-2 dramatically increased the promoter activity of PCSK9.

SREBF2 (Sterol regulatory element-binding protein 2) increases the expression of PCSK9 by transcriptional regulation.
  Evidence (PMID 17921436; Homo sapiens): Expression of nuclear forms of sterol-regulatory element binding protein-1 (SREBP-1) and SREBP-2 dramatically increased the promoter activity of PCSK9.
  Evidence (PMID 21123766; Homo sapiens): Recent studies have demonstrated that PCSK9 mRNA expression was upregulated to a greater extent than that of the LDL receptor in human hepatocytes in primary culture. Our findings also support the role of SREBP-2 as a transcriptional regulator of both the LDL receptor and PCSK9 in human enterocytes.